Curated lipid reactions of one Rattus norvegicus enzyme (SwissLipids):

- 2 [Fe(II)-cytochrome b5] + a 1,2-saturated fatty acid + 2 H(+) + O2 => 2 [Fe(III)-cytochrome b5] + a 2-hydroxy fatty acid + H2O [RHEA:39984]

Name of this entry: Fa2h (Fatty acid 2-hydroxylase, Q2LAM0), Rattus norvegicus.